(GalNAc)2 (GlcNAc)4 (LFuc)3 (Man)3 (Asn)1
KEGG glycan G11009

Properties:
  Mass: 2144 (Asn)
  Composition: (GalNAc)2 (GlcNAc)4 (LFuc)3 (Man)3 (Asn)1

Classification:
  Glycan epitopes [br08111.html]

Cross-references:
  CCSD
  GlyTouCan: G76136FD
  JCGGDB: JCGG-STR030067
